ADRB2: pathway-derived functional interactions
Reactome functional interaction network. Organism: Homo sapiens.

ADRB2 acts on [activation, same complex, shared input] ARRB1, ARRB2.
ADRB2 acts on [activation] ARF6, CYTH2.
ADRB2 acts on and is acted on by [activation] ADRB3.
ADRB2 is acted on by [activation, catalysis, same complex, shared input] GRK2.
ADRB2 is acted on by [catalysis, same complex, same reaction, shared input] GNAS.
ADRB2 is acted on by [catalysis, same complex, shared input] GNB1, GNG2, GRK3, GRK5, GRK6.
ADRB2 is acted on by [catalysis, shared input] ADORA2B.
ADRB2 is acted on by [catalysis] GRK1, GRK4, GRK7.
ADRB2 is acted on by [expression control] CREB1, EP300.
ADRB2 is functionally linked, without direction, to [same complex, same reaction] CCL11, CCL4, CDK4, EDN1, F2, FLJ00404, HEL-S-105, NHERF1, PRKAR1A, PRKAR2A, PRKAR2B.
ADRB2 is functionally linked, without direction, to [same complex, shared input] AAK1, ACTR2, ACTR3, AMPH, AP2A1, AP2A2, AP2B1, AP2M1, AP2S1, ARPC1A, ARPC2, ARPC3, ARPC4, ARPC5, BIN1, CLTA, CLTB, CLTC, CLTCL1, CTTN, DNAJC6, DNM2, FCHO1, FCHO2, FNBP1, FNBP1L, GAK, GAPVD1, GNAL, GNG10, GNG12, GNG3, GNG4, GNG5, GNG7, GNG8, GNGT1, GNGT2, HIP1, HIP1R, HSPA8, ITSN1, NECAP1, OCRL, PACSIN2, PIK3C2A, RAB5A, REPS1, SGIP1, SH3GL2, SNX9, SYNJ1, SYNJ2, TRIP10, WASL.
ADRB2 is functionally linked, without direction, to [same complex] USP20, USP33.
ADRB2 is functionally linked, without direction, to [same reaction] ADCY1, ADRB1, CF.
ADRB2 is inhibited by (-) [inhibition, same complex, shared input] EPS15.
ADRB2 is inhibited by (-) [inhibition] EPN1, EPN2, UBQLN2.